Reaction catalysed:
- a long-chain primary fatty alcohol + 2 NAD(+) + H2O = a long-chain fatty acid + 2 NADH + 3 H(+)
Rhea reactions: a long-chain primary fatty alcohol + 2 NAD(+) + H2O = a long-chain fatty acid + 2 NADH + 3 H(+) (RHEA:17977)

Swiss-Prot proteins (2 in 1 organisms):
- Geobacillus thermodenitrificans (strain NG80-2): adh1 (A4IP64), adh2 (A4ISB9)

This is EC 1.1.1.192, long-chain-alcohol dehydrogenase.
Other names: fatty alcohol oxidoreductase
Class: Oxidoreductases (EC 1.-.-.-) > Acting on the CH-OH group of donors (EC 1.1.-.-) > With NAD(+) or NADP(+) as acceptor (EC 1.1.1.-)
Comments:
- Hexadecanol is a good substrate.
